iron metabolism in Escherichia coli ETEC H10407
Subsystem of iETEC_1333, a genome-scale metabolic model of Escherichia coli ETEC H10407. It holds 2 reactions and 2 genes.

reaction | equation | compartment | EC | gene rule | PMID
Iron transporter | Iron [extracellular space] ⇌ Iron [periplasm] | several | - | ETEC_2079 or ETEC_2078 | -
Iron transporter | Iron [periplasm] ⇌ Iron [cytosol] | several | - | ETEC_2079 or ETEC_2078 | -